Organism: Rattus norvegicus
Source: PhosphoSitePlus kinase-substrate dataset
Notation: residue and position, then seven residues on each side, with modifiable residues in lower case

Substrates (10):
- Htr2a (5-hydroxytryptamine receptor 2A): S314 AGRRTMQsISNEQKA in 7tm_1 (in vivo and in vitro, human kinase)
- Bsn (bassoon (presynaptic cytomatrix protein)): S2845 KTLQRSLsDPKPLSP (in vitro)
- Nos1 (nitric oxide synthase 1): S847 SYKVRFNsVSSYSDS in Flavodoxin_1 (in vivo and in vitro)
- Rps6 (ribosomal protein S6): S236 AKRRRLssLRAstsK (in vitro, human kinase)
- Cebpb (CCAAT/enhancer binding protein beta): S273 QKKVEQLsRELSTLR in bZIP_2 (in vitro, mouse kinase); S273 QKKVEQLsRELSTLR in bZIP_2 (in vivo, human kinase)
- Gata4 (GATA binding protein 4): S261 IKPQRRLsASRRVGL (in vivo, human kinase)
- Mef2a (myocyte enhancer factor 2a): S192 ATLHRNVsPGAPQRP (in vivo and in vitro)
- Pld1 (phospholipase D1): T147 PIPTKRHtFRRQNVK in PX (in vivo)
- Creb1 (cAMP responsive element binding protein 1): S133 EILsRRPsYRkILND in pKID (in vivo, human kinase)
- Mybpc3 (myosin binding protein C3): S288 AGTGRRtsDSHEDAG (in vivo, mouse kinase); S288 AGTGRRtsDSHEDAG (in vitro, human kinase)

Kinase: Rps6ka3 (ribosomal protein S6 kinase A3)
